D-alanine degradation in Rhizorhabdus wittichii (strain DSM 6014 / CCUG 31198 / JCM 15750 / NBRC 105917 / EY 4224 / RW1) (Sphingomonas wittichii)

Class: Amino-acid degradation

Sub-pathway: NH(3) and pyruvate from D-alanine
Step 1 of 1: D-amino acid dehydrogenase, gene dadA (Swit_0808), UniProt A5V4F9, EC 1.4.99.-
  a D-alpha-amino acid + A + H2O = a 2-oxocarboxylate + AH2 + NH4(+) [RHEA:18125]
  Cofactors: FAD
  Function: Oxidative deamination of D-amino acids.
